Organism: Homo sapiens

Complexes listed under this subunit:
- C8A, C8B, [this subunit] [PDB; PDB:3ojy]
- C8A, [this subunit] [PDB; PDB:2qos, PDB:2rd7]

Subunit: C8G